microRNA: hsa-let-7e-3p
Species: Homo sapiens
Database: DIANA-TarBase

Experimentally supported targets (3):
- CPLANE1 (ciliogenesis and planar polarity effector complex subunit 1)
- ZNF107 (zinc finger protein 107)
- MYCBP2 (MYC binding protein 2)
